MNXR103638: Unspecific Monooxygenase

Reaction: H(+) (MNXM1) + estrone (MNXM734122) + O2 (MNXM735438) + NADPH (MNXM738702) = 16alpha-hydroxyestrone (MNXM3794) + NADP(+) (MNXM5) + H2O (WATER)
Mass and charge balanced.
Compounds:
- H(+) (MNXM1; mnx:PROTON), H, charge 1, SMILES [H+]
- estrone (MNXM734122; chebi:17263), C18H22O2, charge 0, SMILES C[C@]12CC[C@@H]3C4=C(C=C(O)C=C4)CC[C@H]3[C@@H]1CCC2=O
- O2 (MNXM735438; chebi:15379), O2, charge 0, SMILES O=O
- NADPH (MNXM738702; chebi:57783), C21H26N7O17P3, charge -4, SMILES NC(=O)C1=CN([C@@H]2O[C@H](COP(=O)([O-])OP(=O)([O-])OC[C@H]3O[C@@H](N4C=NC5=C4N=CN=C5N)[C@H](OP(=O)([O-])[O-])[C@@H]3O)[C@@H](O)[C@H]2O)C=CC1
- 16alpha-hydroxyestrone (MNXM3794; chebi:776), C18H22O3, charge 0, SMILES C[C@]12CC[C@@H]3C4=C(C=C(O)C=C4)CC[C@H]3[C@@H]1C[C@@H](O)C2=O
- NADP(+) (MNXM5; chebi:58349), C21H25N7O17P3, charge -3, SMILES NC(=O)C1=CC=C[N+]([C@@H]2O[C@H](COP(=O)([O-])OP(=O)([O-])OC[C@H]3O[C@@H](N4C=NC5=C4N=CN=C5N)[C@H](OP(=O)([O-])[O-])[C@@H]3O)[C@@H](O)[C@H]2O)=C1
- H2O (WATER; mnx:WATER), H2O, charge 0, SMILES [H]O[H]
EC numbers: 1.14.13.-; 1.14.14.-; 1.14.14.1 (unspecific monooxygenase)

The same reaction in each source database:
- BiGG RE2235C (Unspecific Monooxygenase): H2O H2O + Nicotinamide adenine dinucleotide phosphate + 16alpha-Hydroxyestrone = H+ + Nicotinamide adenine dinucleotide phosphate - reduced + O2 O2 + Estrone cytosol
- BiGG RE2235R (Unspecific Monooxygenase): H2O H2O + Nicotinamide adenine dinucleotide phosphate + 16alpha-Hydroxyestrone = H+ + Nicotinamide adenine dinucleotide phosphate - reduced + O2 O2 + Estrone cytosol
- KEGG R02356: Estrone + H+ + Oxygen + NADPH <=> 16alpha-Hydroxyestrone + NADP+ + H2O
- ModelSEED rxn01696 (R02356): NADPH + O2 + H+ + Estrone = H2O + NADP + 16alpha-Hydroxyestrone
- VMH RE2235C: O2 + h + Nicotinamide adenine dinucleotide phosphate - reduced + estrone => Water + Nicotinamide adenine dinucleotide phosphate + 16alpha-Hydroxyestrone
- VMH RE2235R: O2 + h + Nicotinamide adenine dinucleotide phosphate - reduced + estrone => Water + Nicotinamide adenine dinucleotide phosphate + 16alpha-Hydroxyestrone
